Type: synthetic organic

Targets:
- GluA1 [GRIA1] (allosteric modulator, positive, non-selective; pEC50 5.8; human; PMID 11406188)
- GluA2 [GRIA2] (allosteric modulator, positive, non-selective; pEC50 6.7; human; PMID 11406188)
- GluA3 [GRIA3] (allosteric modulator, positive, non-selective; pEC50 5.7; human; PMID 11406188)
- GluA4 [GRIA4] (allosteric modulator, positive, non-selective; pEC50 6.7; human; PMID 11406188)

Ligand: LY392098